Curated chemical-gene interactions, Comparative Toxicogenomics Database
Organism: Mus musculus

The compound results in increased activity of protein:
- Map2k4 (PMID 21324906)

Compound: cisplatin-DNA adduct (MeSH C057270)
